Relations of Homo sapiens NT5C1B-RDH14 in Comparative Toxicogenomics Database, through Pathway Commons

NT5C1B-RDH14 is affected by bisphenol A [PMID 36828454].